# TACSTD2
Organism: Homo sapiens
Identifier: P09758
Protein name: Tumor-associated calcium signal transducer 2

Regulation collected from pathway and interaction resources:
- PRKCA (Protein kinase C alpha type) inhibits TACSTD2 [PhosphoNetworks, PhosphoSite, SIGNOR, iPTMnet, phosphoELM; PMID 7635574, 25981199, 31177095]
- PRKCD (Protein kinase C delta type) inhibits TACSTD2 [PhosphoSite, SIGNOR; PMID 31177095]
- AR (Androgen receptor) regulates transcription of TACSTD2 [HTRIdb; PMID 20610535]
- hsa-miR-125b-1-3p targets the mRNA of TACSTD2 [miRTarBase; PMID 23416980]
- Phosphorylation at Ser303 by PRKCA [KEA, PhosphoNetworks, PhosphoSite, phosphoELM; PMID 7635574]
- Phosphorylation at Ser322 by PRKCA [PhosphoSite]; PRKCD [PhosphoSite]

Intercellular roles and location: cell surface, extracellular, intracellular, plasma membrane transmembrane, receptor, transmembrane, transmembrane predicted